dpep2 (ZFIN:ZDB-GENE-120419-2)
GO-CAM causal activity model. Organism: Danio rerio.

Annotated activities:
- dpep2 acts causally upstream of or within developmental growth [mutant phenotype: PMID 25533962]